Chorismate biosynthesis in Fusarium vanettenii (strain ATCC MYA-4622 / CBS 123669 / FGSC 9596 / NRRL 45880 / 77-13-4) (Fusarium solani subsp. pisi)

Class: Metabolic intermediate biosynthesis

Sub-pathway: chorismate from D-erythrose 4-phosphate and phosphoenolpyruvate
Step 2 of 7: Pentafunctional AROM polypeptide, gene NECHADRAFT_47780, UniProt C7YZ74, EC 4.2.3.4, 2.5.1.19, 2.7.1.71, 4.2.1.10, 1.1.1.25
  7-phospho-2-dehydro-3-deoxy-D-arabino-heptonate = 3-dehydroquinate + phosphate [RHEA:21968]
  3-dehydroquinate = 3-dehydroshikimate + H2O [RHEA:21096]
  shikimate + NADP(+) = 3-dehydroshikimate + NADPH + H(+) [RHEA:17737]
  shikimate + ATP = 3-phosphoshikimate + ADP + H(+) [RHEA:13121]
  3-phosphoshikimate + phosphoenolpyruvate = 5-O-(1-carboxyvinyl)-3-phosphoshikimate + phosphate [RHEA:21256]
  Cofactors: Zn(2+)
  Location: Cytoplasm
  Evidence for the pathway: by sequence model
Step 3 of 7: Pentafunctional AROM polypeptide, gene NECHADRAFT_47780, UniProt C7YZ74, EC 4.2.3.4, 2.5.1.19, 2.7.1.71, 4.2.1.10, 1.1.1.25
  7-phospho-2-dehydro-3-deoxy-D-arabino-heptonate = 3-dehydroquinate + phosphate [RHEA:21968]
  3-dehydroquinate = 3-dehydroshikimate + H2O [RHEA:21096]
  shikimate + NADP(+) = 3-dehydroshikimate + NADPH + H(+) [RHEA:17737]
  shikimate + ATP = 3-phosphoshikimate + ADP + H(+) [RHEA:13121]
  3-phosphoshikimate + phosphoenolpyruvate = 5-O-(1-carboxyvinyl)-3-phosphoshikimate + phosphate [RHEA:21256]
  Cofactors: Zn(2+)
  Location: Cytoplasm
  Evidence for the pathway: by sequence model
Step 4 of 7: Pentafunctional AROM polypeptide, gene NECHADRAFT_47780, UniProt C7YZ74, EC 4.2.3.4, 2.5.1.19, 2.7.1.71, 4.2.1.10, 1.1.1.25
  7-phospho-2-dehydro-3-deoxy-D-arabino-heptonate = 3-dehydroquinate + phosphate [RHEA:21968]
  3-dehydroquinate = 3-dehydroshikimate + H2O [RHEA:21096]
  shikimate + NADP(+) = 3-dehydroshikimate + NADPH + H(+) [RHEA:17737]
  shikimate + ATP = 3-phosphoshikimate + ADP + H(+) [RHEA:13121]
  3-phosphoshikimate + phosphoenolpyruvate = 5-O-(1-carboxyvinyl)-3-phosphoshikimate + phosphate [RHEA:21256]
  Cofactors: Zn(2+)
  Location: Cytoplasm
  Function: The AROM polypeptide catalyzes 5 consecutive enzymatic reactions in prechorismate polyaromatic amino acid biosynthesis.
  Evidence for the pathway: by sequence model
Step 5 of 7: Pentafunctional AROM polypeptide, gene NECHADRAFT_47780, UniProt C7YZ74, EC 4.2.3.4, 2.5.1.19, 2.7.1.71, 4.2.1.10, 1.1.1.25
  7-phospho-2-dehydro-3-deoxy-D-arabino-heptonate = 3-dehydroquinate + phosphate [RHEA:21968]
  3-dehydroquinate = 3-dehydroshikimate + H2O [RHEA:21096]
  shikimate + NADP(+) = 3-dehydroshikimate + NADPH + H(+) [RHEA:17737]
  shikimate + ATP = 3-phosphoshikimate + ADP + H(+) [RHEA:13121]
  3-phosphoshikimate + phosphoenolpyruvate = 5-O-(1-carboxyvinyl)-3-phosphoshikimate + phosphate [RHEA:21256]
  Cofactors: Zn(2+)
  Location: Cytoplasm
  Evidence for the pathway: by sequence model
Step 6 of 7: Pentafunctional AROM polypeptide, gene NECHADRAFT_47780, UniProt C7YZ74, EC 4.2.3.4, 2.5.1.19, 2.7.1.71, 4.2.1.10, 1.1.1.25
  7-phospho-2-dehydro-3-deoxy-D-arabino-heptonate = 3-dehydroquinate + phosphate [RHEA:21968]
  3-dehydroquinate = 3-dehydroshikimate + H2O [RHEA:21096]
  shikimate + NADP(+) = 3-dehydroshikimate + NADPH + H(+) [RHEA:17737]
  shikimate + ATP = 3-phosphoshikimate + ADP + H(+) [RHEA:13121]
  3-phosphoshikimate + phosphoenolpyruvate = 5-O-(1-carboxyvinyl)-3-phosphoshikimate + phosphate [RHEA:21256]
  Cofactors: Zn(2+)
  Location: Cytoplasm
  Evidence for the pathway: by sequence model
